An enzyme

Reaction
  S-adenosyl-L-methionine + pseudouridine54 in tRNA = S-adenosyl-L-homocysteine + N1-methylpseudouridine54 in tRNA

Substrates
  S-adenosyl-L-methionine; pseudouridine54 in tRNA

Products
  S-adenosyl-L-homocysteine; N1-methylpseudouridine54 in tRNA

Name of this enzyme: tRNA (pseudouridine54-N1)-methyltransferase
EC 2.1.1.257
Class: Transferases > Transferring one-carbon groups > Methyltransferases
Systematic name: S-adenosyl-L-methionine:tRNA (pseudouridine54-N1)-methyltransferase
Also called: TrmY; m1Psi methyltransferase

Comment
  While this archaeal enzyme is specific for the 54 position and does not methylate pseudouridine at position 55, the presence of pseudouridine at position 55 is necessary for the efficient methylation of pseudouridine at position 54 [2,3].

Orthologs
  tRNA (pseudouridine54-N1)-methyltransferase (trmY, K16317)

History
  EC 2.1.1.257 created 2012

References
  Chen HY and Yuan YA. Crystal structure of Mj1640/DUF358 protein reveals a putative SPOUT-class RNA methyltransferase. J Mol Cell Biol 2:366-74 (2010) PMID:21098051
  Wurm JP et al. Identification of the enzyme responsible for N1-methylation of pseudouridine 54 in archaeal tRNAs. RNA 18:412-20 (2012) PMID:22274954
  Chatterjee K et al. The archaeal COG1901/DUF358 SPOUT-methyltransferase members, together with pseudouridine synthase Pus10, catalyze the formation of 1-methylpseudouridine at  position 54 of tRNA. RNA 18:421-33 (2012) PMID:22274953
